Rabep1 (MGI:MGI:1860236)
Organism: Mus musculus
Type: Gene Ontology causal activity model

Annotated activities:
- Rabep1 has protein binding; input Rabgef1 [physical interaction: PMID 17341663]
Other statements:
- Rabep1 (located in endosome) [direct assay: PMID 12890772]